Isochlorogenic Acid C Alleviates Allergic Asthma via Interactions Between Its Bioactive Form and the Gut Microbiome
Isochlorogenic Acid C Alleviates Allergic Asthma via Interactions Between Its Bioactive Form and the Gut Microbiome. Jing-Yi Xu, et al. Int J Mol Sci. 2025 May;26(10). PMC12112207, F5

Metabolic pathway of PC and mechanism of anti-asthmatic action of DEX and ICGAC

Possible Homo sapiens genes, matched automatically to the figure's text: ALOX15, ALOX12, CGA, ALOX5
